Type: synthetic organic

Targets:
1. CDC like kinase 1 [CLK1] (inhibitor, inhibition; pIC50 6.6; human; PMID 37506701)
2. CDC like kinase 2 [CLK2] (inhibitor, inhibition; pIC50 6.4; human; PMID 37506701)
3. CDC like kinase 4 [CLK4] (inhibitor, inhibition; pIC50 7.8; human; PMID 37506701)

Ligand: MW01